Curated chemical-gene interactions, Comparative Toxicogenomics Database
Organism: Homo sapiens

Interactions in context:
- the compound inhibits the reaction [PON1 protein results in increased hydrolysis of Isoflurophate] (PMID 21382471)
- the compound inhibits the reaction [PON1 protein results in increased hydrolysis of Paraoxon] (PMID 21382471)

Compound: 2-hydroxyquinoline (MeSH C107724)
